MNXR105729: Y+LAT2 Utilized transport

Reaction: L-leucine [side 1] + Na(+) [side 1] + glycine [side 2] = L-leucine [side 2] + Na(+) [side 2] + glycine [side 1]
Mass and charge balanced. Transport between compartments.
Compounds:
- L-leucine (MNXM1106761; chebi:57427), C6H13NO2, charge 0, SMILES CC(C)C[C@H]([NH3+])C(=O)[O-]
- Na(+) (MNXM27; chebi:29101), Na, charge 1, SMILES [Na+]
- glycine (MNXM29; chebi:57305), C2H5NO2, charge 0, SMILES [NH3+]CC(=O)[O-]

The same reaction in each source database:
- BiGG r1807 (Y+LAT2 Utilized transport): L-Leucine [cytosol] + Sodium [cytosol] + Glycine [extracellular] = Glycine [cytosol] + L-Leucine [extracellular] + Sodium [extracellular]
- VMH r1807: Sodium [extracellular] + Glycine [cytosol] + L-leucine [extracellular] => Sodium [cytosol] + Glycine [extracellular] + L-leucine [cytosol]
